Curated chemical-gene interactions, Comparative Toxicogenomics Database
Organism: Mus musculus

The compound results in increased expression of mRNA:
- Cebpa, Lpl (PMID 12021203)

The compound results in decreased expression of mRNA:
- Col1a1 (PMID 12021203)

The compound binds to protein:
- Pparg (PMID 12021203)

Effects on cell and tissue processes:
- the compound results in increased adipose tissue development, in Bone Marrow Cells, Cell Line (PMID 12021203)
- the compound results in decreased cell differentiation, in Osteoblasts, Bone Marrow Cells, Cell Line (PMID 12021203)

Compound: 9,10-dihydroxy-12-octadecenoic acid (MeSH C120038)
